Branches of MAPK pathway significantly enriched in CD4+ T cells from the LTNP group (BDL versus LTNP)
Genome-wide analysis of primary CD4+ and CD8+ T cell transcriptomes shows evidence for a network of enriched pathways associated with HIV disease. Jing Qin Wu, et al. Retrovirology. 2011;8:18-18. PMC3068086, F6

Branches of MAPK pathway significantly enriched in CD4+ T cells from the LTNP group (BDL versus LTNP). Listed genes except for p38 and ERK1/2 are the core enrichment genes derived from MAPK associated pathways and directly involved in the MAPK cascade. The possible roles of each branch of MAPK pathway contributing to the LTNP status are also shown.

Text mining of the figure suggests these Homo sapiens genes: CDC42, HRAS, GRB2, MAP2K7, MAP2K3, MAPK9, NFATC3, NFKBIA, JUN, CREBBP, FOS, CD4
